Necroptosis: A new target for prevention of osteoporosis
Necroptosis: A new target for prevention of osteoporosis. Xinli Hu, et al. Front Endocrinol (Lausanne). 2022;13:1032614. PMC9627214, F2

Necroptosis: a regulatory cell death. The death receptor signaling pathway is responsible for necroptosis This image depicts the interaction between tumor necrosis factor (TNF) and TNF receptor 1(TNFR1). When the binding of tumor necrosis factor-α(TNFα) to TNF receptor 1 (TNFR1), TNFR1 ligation triggers the assembly of complex I composed of TRADD, RIPK1, TRAF2/5, cIAP1/2 and LUBAC. Cell survival, apoptosis, and necroptosis are all possible consequences of complex I formation, which are regulated by different downstream cytosolic signaling complexes. Cell survival is boosted by ubiquitination of RIPK1, which activates the NF-κB pathway and promotes cell proliferation. Under a certain circumstance, deubiquitination of RIPK1 can result in the complex recruiting TRADD, FADD and caspase-8 forming complex IIa which activates apoptosis, or recruiting FADD, RIPK3, and caspase-8 forming complex IIb, which activates necroptosis. By blocking caspase-8, the binding of activated RIPK1 and RIPK3 leads to RIPK3 activation, which then phosphorylates and activates a pseudokinase called MLKL. MLKL undergoes oligomerization and translocates to and permeabilizes the plasma membrane to induce necroptosis.

Possible Homo sapiens genes, matched automatically to the figure's text: TNF, TRADD, TRAF2, RIPK1, IL1B, FADD, MLKL, RIPK3
Possible Mus musculus genes, matched automatically to the figure's text: Tnf, Tradd, Traf2, Ripk1, Fadd, Mlkl, Ripk3
